The signaling pathway for miR-503 playing its EMT-suppressive role in silica-induced pulmonary fibrosis
MiR-503 modulates epithelial-mesenchymal transition in silica-induced pulmonary fibrosis by targeting PI3K p85 and is sponged by lncRNA MALAT1. Weiwen Yan, et al. Sci Rep. 2017;7:11313. PMC5596016, F7

The signaling pathway for miR-503 playing its EMT-suppressive role in silica-induced pulmonary fibrosis. Silica treatment resulted in the enhanced expression of lncRNA MALAT1, which competitively binding to miR-503 and depressed its expression. When miR-503 was silenced, PI3K p85 binding to miR-503 was released and thereby activated the downstream molecules, thus causing intensified process of EMT.

Automatic matches of the figure's words to Homo sapiens gene names (unchecked): ITK, SLC22A3, PIK3R1, PIK3R2, ARHGEF7, CBFA2T2, PPP1R13B, PPP1R12C, MALAT1, AKT1, AKT2, AKT3, MIR503, MTOR, SNAI1, CDH1, CDH10, CDH11, CDH12, CDH13, CDH15, CDH16, CDH17, CDH18, CDH19, CDH2, CDH20, CDH22, CDH24, CDH3, CDH4, CDH5, CDH6, CDH7, CDH8, CDH9
